Proposed biosynthetic route from glucose to tagatose by reversing the Leloir pathway
A Novel Phosphatase Reverses the Leloir Pathway to Promote Tagatose Synthesis from Glucose. Aaron M. Love, et al. bioRxiv. 2025 Aug 01;6(12). PMC12324327, F1

(A) Implementation of this pathway involves 6 reactions and inactivation of 2 native genes. (B) Approximate standard Gibbs free energy change for each reaction step numbered in A between glucose and tagatose using the reverse Leloir pathway. Y-axis values represent the net change in free energy due to each reaction starting from glucose as a basis. (C) Table of enzymes catalyzing each step represented in A, and the corresponding free energy change in kJ/mol for the reaction direction shown in A. ΔrG’° represents the change in Gibbs free energy due to the indicated reaction under standard conditions. The values for hexokinase and LAI were taken directly from the literature (Meurer et al., 2017) and (Hong et al., 2007) respectively. Others were calculated using the eQuilibrator tool (http://equilibrator.weizmann.ac.il) (Beber et al., 2022)
